Pathway: gluconeogenesis
Organism: Mycoplasmoides pneumoniae (strain ATCC 29342 / M129 / Subtype 1) (Mycoplasma pneumoniae)

Class: Carbohydrate biosynthesis

Member: Glucose-6-phosphate isomerase, gene pgi (MPN_250), UniProt P78033, EC 5.3.1.9
  alpha-D-glucose 6-phosphate = beta-D-fructose 6-phosphate [RHEA:11816]
  Location: Cytoplasm
  Function: Catalyzes the reversible isomerization of glucose-6-phosphate to fructose-6-phosphate.
  Evidence for the pathway: by sequence model
Member: Triosephosphate isomerase, gene tpiA (MPN_629), UniProt P78010, EC 5.3.1.1
  D-glyceraldehyde 3-phosphate = dihydroxyacetone phosphate [RHEA:18585]
  Location: Cytoplasm
  Function: Involved in the gluconeogenesis. Catalyzes stereospecifically the conversion of dihydroxyacetone phosphate (DHAP) to D-glyceraldehyde-3-phosphate (G3P).
  Evidence for the pathway: by sequence model
